Organism: Haemophilus influenzae (strain 86-028NP)

Sub-pathway: L-histidine from 5-phospho-alpha-D-ribose 1-diphosphate
Step 1 of 9: ATP phosphoribosyltransferase, gene hisG (NTHI0599), UniProt Q4QN75, EC 2.4.2.17
  1-(5-phospho-beta-D-ribosyl)-ATP + diphosphate = 5-phospho-alpha-D-ribose 1-diphosphate + ATP [RHEA:18473]
  Cofactors: Mg(2+)
  Regulation: Feedback inhibited by histidine.
  Location: Cytoplasm
  Evidence for the pathway: by sequence model
Step 4 of 9: 1-(5-phosphoribosyl)-5-[(5-phosphoribosylamino)methylideneamino] imidazole-4-carboxamide isomerase, gene hisA (NTHI0604), UniProt Q4QN70, EC 5.3.1.16
  1-(5-phospho-beta-D-ribosyl)-5-[(5-phospho-beta-D-ribosylamino)methylideneamino]imidazole-4-carboxamide = 5-[(5-phospho-1-deoxy-D-ribulos-1-ylimino)methylamino]-1-(5-phospho-beta-D-ribosyl)imidazole-4-carboxamide [RHEA:15469]
  Location: Cytoplasm
  Evidence for the pathway: by sequence model
Step 5 of 9: Imidazole glycerol phosphate synthase subunit HisF, gene hisF (NTHI0605), UniProt Q4QN69, EC 4.3.2.10
  5-[(5-phospho-1-deoxy-D-ribulos-1-ylimino)methylamino]-1-(5-phospho-beta-D-ribosyl)imidazole-4-carboxamide + L-glutamine = D-erythro-1-(imidazol-4-yl)glycerol 3-phosphate + 5-amino-1-(5-phospho-beta-D-ribosyl)imidazole-4-carboxamide + L-glutamate + H(+) [RHEA:24793]
  Location: Cytoplasm
  Evidence for the pathway: by sequence model
Step 5 of 9: Imidazole glycerol phosphate synthase subunit HisH, gene hisH (NTHI0603), UniProt Q4QN71, EC 4.3.2.10, 3.5.1.2
  5-[(5-phospho-1-deoxy-D-ribulos-1-ylimino)methylamino]-1-(5-phospho-beta-D-ribosyl)imidazole-4-carboxamide + L-glutamine = D-erythro-1-(imidazol-4-yl)glycerol 3-phosphate + 5-amino-1-(5-phospho-beta-D-ribosyl)imidazole-4-carboxamide + L-glutamate + H(+) [RHEA:24793]
  L-glutamine + H2O = L-glutamate + NH4(+) [RHEA:15889]
  Location: Cytoplasm
  Function: IGPS catalyzes the conversion of PRFAR and glutamine to IGP, AICAR and glutamate. The HisH subunit catalyzes the hydrolysis of glutamine to glutamate and ammonia as part of the synthesis of IGP and AICAR. The resulting ammonia molecule is channeled to the active site of HisF.
  Evidence for the pathway: by sequence model
Step 6 of 9: Histidine biosynthesis bifunctional protein HisB, gene hisB (NTHI0602), UniProt Q4QN72, EC 3.1.3.15, 4.2.1.19
  D-erythro-1-(imidazol-4-yl)glycerol 3-phosphate = 3-(imidazol-4-yl)-2-oxopropyl phosphate + H2O [RHEA:11040]
  L-histidinol phosphate + H2O = L-histidinol + phosphate [RHEA:14465]
  Cofactors: Mg(2+), Zn(2+)
  Location: Cytoplasm
  Evidence for the pathway: by sequence model
Step 7 of 9: Histidinol-phosphate aminotransferase 1, gene hisC1 (NTHI0601), UniProt Q4QN73, EC 2.6.1.9
  L-histidinol phosphate + 2-oxoglutarate = 3-(imidazol-4-yl)-2-oxopropyl phosphate + L-glutamate [RHEA:23744]
  Cofactors: pyridoxal 5'-phosphate
  Evidence for the pathway: by sequence model
Step 7 of 9: Histidinol-phosphate aminotransferase 2, gene hisC2 (NTHI1334), UniProt Q4QLD1, EC 2.6.1.9
  L-histidinol phosphate + 2-oxoglutarate = 3-(imidazol-4-yl)-2-oxopropyl phosphate + L-glutamate [RHEA:23744]
  Cofactors: pyridoxal 5'-phosphate
  Evidence for the pathway: by sequence model
Step 8 of 9: Histidine biosynthesis bifunctional protein HisB, gene hisB (NTHI0602), UniProt Q4QN72, EC 3.1.3.15, 4.2.1.19
  D-erythro-1-(imidazol-4-yl)glycerol 3-phosphate = 3-(imidazol-4-yl)-2-oxopropyl phosphate + H2O [RHEA:11040]
  L-histidinol phosphate + H2O = L-histidinol + phosphate [RHEA:14465]
  Cofactors: Mg(2+), Zn(2+)
  Location: Cytoplasm
  Evidence for the pathway: by sequence model
Step 9 of 9: Histidinol dehydrogenase, gene hisD (NTHI0600), UniProt Q4QN74, EC 1.1.1.23
  L-histidinol + 2 NAD(+) + H2O = L-histidine + 2 NADH + 3 H(+) [RHEA:20641]
  Cofactors: Zn(2+)
  Evidence for the pathway: by sequence model

Pathway: L-histidine biosynthesis (amino-acid biosynthesis) in Haemophilus influenzae (strain 86-028NP).
